# FLYWCH1 (FLYWCH-type zinc finger 1)

Organism: Homo sapiens
Source: CollecTRI2
Regulator class: DNA-binding transcription factor
Content: signed links from curated resources and from text mining of abstracts (ExTRI2); counts in brackets are statements of an increase or a decrease

Activated targets (2):
- TP53 (tumor protein p53): ExTRI2; PMID 33924684
- ATM (ATM serine/threonine kinase): ExTRI2; PMID 33924684

Repressed targets (7):
- CCND1 (cyclin D1): ExTRI2; PMID 31167387
- CDH1 (cadherin 1): ExTRI2; PMID 30097457
- CTNNB1 (catenin beta 1): ExTRI2; PMID 30097457
- EPHA4 (EPH receptor A4): ExTRI2; PMID 30097457
- JUN (Jun proto-oncogene, AP-1 transcription factor subunit): ExTRI2; PMID 31167387
- MYC (MYC proto-oncogene, bHLH transcription factor): ExTRI2; PMID 31167387
- ZEB1 (zinc finger E-box binding homeobox 1): ExTRI2, GOA (0 up, 3 down); PMID 30097457
